Compound: Cefazolin
KEGG compound C06880

Properties:
Formula: C14H14N8O4S3
Exact mass: 454.0300
Mol weight: 454.52

Pathways:
Bile secretion (map04976)

Classification:
Compounds with biological roles > Antibiotics > beta-Lactams > Cephems

Comment:
Same as: D02299

Cross-references:
CAS: 25953-19-9
PubChem: 9097
ChEBI: 474053
NIKKAJI: J17.146H
